MIR124-3 (Homo sapiens): relations recorded in Comparative Toxicogenomics Database

MIR124-3 is affected by Resveratrol [PMID 23557933]; benzo[a]pyrene [PMID 27901495].